Pathway: tetrahydrofolate interconversion
Organism: Prochlorococcus marinus (strain MIT 9303)

Class: One-carbon metabolism

Member: Bifunctional protein FolD, gene folD (P9303_09321), UniProt A2C873, EC 1.5.1.5, 3.5.4.9
  (6R)-5,10-methylene-5,6,7,8-tetrahydrofolate + NADP(+) = (6R)-5,10-methenyltetrahydrofolate + NADPH [RHEA:22812]
  (6R)-5,10-methenyltetrahydrofolate + H2O = (6R)-10-formyltetrahydrofolate + H(+) [RHEA:23700]
  Evidence for the pathway: by sequence model
Member: Serine hydroxymethyltransferase, gene glyA (P9303_24721), UniProt A2CCJ3, EC 2.1.2.1
  (6R)-5,10-methylene-5,6,7,8-tetrahydrofolate + glycine + H2O = (6S)-5,6,7,8-tetrahydrofolate + L-serine [RHEA:15481]
  Cofactors: pyridoxal 5'-phosphate
  Location: Cytoplasm
  Function: Catalyzes the reversible interconversion of serine and glycine with tetrahydrofolate (THF) serving as the one-carbon carrier. This reaction serves as the major source of one-carbon groups required for the biosynthesis of purines, thymidylate, methionine, and other important biomolecules. Also exhibits THF-independent aldolase activity toward beta-hydroxyamino acids, producing glycine and aldehydes, via a retro-aldol mechanism.
  Evidence for the pathway: by sequence model
